Mimiviridae putative helicase
KEGG ortholog K26915

Functional classification
  KEGG Orthology (KO) > Not Included in Pathway or Brite > Unclassified: genetic information processing > Viral proteins
